RPL11 (ribosomal protein L11)
Homo sapiens, PhosphoSitePlus regulatory sites

Protein type: Motility/polarity/chemotaxis; Nucleolus; Ribosomal; Translation
UniProt: P62913

Modified sites with a known effect (16):
- K8 neddylation: MAQDQGEkENPMREL | function: protein stabilization; intracellular localization | PMID 19713960
- K19 neddylation: MRELRIRkLCLNICV | domain Ribosomal_L5 | function: protein stabilization; intracellular localization | PMID 19713960
- K38 neddylation: DRLTRAAkVLEQLTG | domain Ribosomal_L5 | function: protein stabilization; intracellular localization | PMID 19713960
- K52 neddylation: GQTPVFSkARYTVRS | domain Ribosomal_L5 | function: protein stabilization; intracellular localization | PMID 19713960
- K67 neddylation: FGIRRNEkIAVHCTV | domain Ribosomal_L5_C | function: protein stabilization; intracellular localization | PMID 19713960
- K78 neddylation: HCTVRGAkAEEILEK | domain Ribosomal_L5_C | function: protein stabilization; intracellular localization | PMID 19713960
- K85 neddylation: KAEEILEkGLKVREY | domain Ribosomal_L5_C | function: protein stabilization; intracellular localization | PMID 19713960
- K88 neddylation: EILEKGLkVREYELR | domain Ribosomal_L5_C | function: protein stabilization; intracellular localization | PMID 19713960
- K96 neddylation: VREYELRkNNFSDTG | domain Ribosomal_L5_C | function: protein stabilization; intracellular localization | PMID 19713960
- K118 neddylation: EHIDLGIkYDPSIGI | domain Ribosomal_L5_C | function: protein stabilization; intracellular localization | PMID 19713960
- K144 neddylation: PGFSIADkKRRTGCI | domain Ribosomal_L5_C | function: protein stabilization; intracellular localization | PMID 19713960
- K145 neddylation: GFSIADKkRRTGCIG | domain Ribosomal_L5_C | function: protein stabilization; intracellular localization | PMID 19713960
- K154 neddylation: RTGCIGAkHRISKEE | domain Ribosomal_L5_C | function: protein stabilization; intracellular localization | PMID 19713960
- K159 neddylation: GAKHRISkEEAMRWF | domain Ribosomal_L5_C | function: protein stabilization; intracellular localization | PMID 19713960
- K169 neddylation: AMRWFQQkYDGIILP | function: protein stabilization; intracellular localization | PMID 19713960
- K178 neddylation: DGIILPGk_______ | function: protein stabilization; intracellular localization | PMID 19713960
